Organism: Danio rerio

## Reactions catalysed
D-Xylose + NADP => D-Xylono-1,5-lactone + NADPH + Hydrogen Ion

## Subunits
Dhdhl protein (dhdhl, UniProt Q7T379)
Trans-1,2-dihydrobenzene-1,2-diol dehydrogenase (dhdh, UniProt Q642M9), EC 1.3.1.20, 1.1.1.179

Enzyme or complex: D-xylose 1-dehydrogenase (NADP+)